NAD(+) biosynthesis in Pyrococcus abyssi (strain GE5 / Orsay)

Class: Cofactor biosynthesis

Sub-pathway: NAD(+) from deamido-NAD(+) (ammonia route)
Step 1 of 1: NH(3)-dependent NAD(+) synthetase, gene nadE (PYRAB01650), UniProt Q9V2A9, EC 6.3.1.5
  deamido-NAD(+) + NH4(+) + ATP = AMP + diphosphate + NAD(+) + H(+) [RHEA:21188]
  Function: Catalyzes the ATP-dependent amidation of deamido-NAD to form NAD. Uses ammonia as a nitrogen source.
  Evidence for the pathway: by sequence model

Sub-pathway: NAD(+) from nicotinamide D-ribonucleotide
Step 1 of 1: Nicotinamide-nucleotide adenylyltransferase, gene PYRAB15740, UniProt Q9UYD4, EC 2.7.7.1
  beta-nicotinamide D-ribonucleotide + ATP + H(+) = diphosphate + NAD(+) [RHEA:21360]
  Location: Cytoplasm

Sub-pathway: iminoaspartate from L-aspartate (oxidase route)
Step 1 of 1: L-aspartate oxidase, gene nadB (PYRAB00150), UniProt Q9V2R0, EC 1.4.3.16
  L-aspartate + O2 => iminosuccinate + H2O2 [RHEA:25876]
  Cofactors: FAD
  Location: Cytoplasm
  Function: Catalyzes the oxidation of L-aspartate to iminoaspartate, the first step in the de novo biosynthesis of NAD(+).
  Evidence for the pathway: by similarity

Sub-pathway: quinolinate from iminoaspartate
Step 1 of 1: Quinolinate synthase, gene nadA (PYRAB00130), UniProt Q9V2R2, EC 2.5.1.72
  iminosuccinate + dihydroxyacetone phosphate => quinolinate + phosphate + 2 H2O + H(+) [RHEA:25888]
  Cofactors: [4Fe-4S] cluster
  Location: Cytoplasm
  Evidence for the pathway: by sequence model
